MNXR160990: Phospholipase A2 (14:0/20:5(5Z,8Z,11Z,14Z,17Z)) (phosphatidylethanolamine)

Reaction: Phosphatidylethanolamine(14:0/20:5(5Z,8Z,11Z,14Z,17Z)) (MNXM1093843) + H2O (WATER) = 1-tetradecanoyl-sn-glycero-3-phosphoethanolamine (MNXM1369092) + (5Z,8Z,11Z,14Z,17Z)-eicosapentaenoate (MNXM727959)
Not balanced or not checked.
Compounds:
- Phosphatidylethanolamine(14:0/20:5(5Z,8Z,11Z,14Z,17Z)) (MNXM1093843; biggM:pe140205n3)
- H2O (WATER; mnx:WATER), H2O, charge 0, SMILES [H]O[H]
- 1-tetradecanoyl-sn-glycero-3-phosphoethanolamine (MNXM1369092; chebi:84299), C19H40NO7P, charge 0, SMILES CCCCCCCCCCCCCC(=O)OC[C@@H](O)COP(=O)([O-])OCC[NH3+]
- (5Z,8Z,11Z,14Z,17Z)-eicosapentaenoate (MNXM727959; chebi:58562), C20H29O2, charge -1, SMILES CC/C=C\C/C=C\C/C=C\C/C=C\C/C=C\CCCC(=O)[O-]

The same reaction in each source database:
- BiGG PLA2PE_MYRS_EPA_c (Phospholipase A2 (14:0/20:5(5Z,8Z,11Z,14Z,17Z)) (phosphatidylethanolamine)): H+ + Timnodonic acid C20:5, n-3 + 1-Acyl-sn-glycero-3-phosphoethanolamine (n-C14:0) = H2O H2O + Phosphatidylethanolamine(14:0/20:5(5Z,8Z,11Z,14Z,17Z))
